Reaction: Neryl diphosphate + n Isopentenyl diphosphate <-> n Diphosphate + Polyprenyl diphosphate (SABIO-RK)